VPS4 (SGD:S000006377)
Organism: Saccharomyces cerevisiae S288C
Type: Gene Ontology causal activity model

Annotated activities:
- VPS4 has ATP binding [direct assay, mutant phenotype: PMID 9606181]
- VPS4 has ATP hydrolysis activity [direct assay, mutant phenotype: PMID 16505166, PMID 9155008, PMID 9606181]
- VPS4 acts in late endosome to vacuole transport via multivesicular body sorting pathway [mutant phenotype: PMID 16505166]
- VPS4 acts in late endosome to vacuole transport [mutant phenotype: PMID 9211789, PMID 9606181]
- VPS4 acts in sterol metabolic process [genetic interaction, mutant phenotype: PMID 16096648]
- VPS4 acts in membrane fission [genetic interaction: PMID 30573630]
- VPS4 acts in macroautophagy [mutant phenotype: PMID 17428789]
- VPS4 acts in reticulophagy [direct assay: PMID 31802527]
- VPS4 acts in protein retention in Golgi apparatus [mutant phenotype: PMID 8649377]
- VPS4 acts in intralumenal vesicle formation [mutant phenotype: PMID 19234443]
Other statements:
- VPS4 (located in cytoplasm) [high throughput direct assay: PMID 11914276]
- VPS4 (located in endoplasmic reticulum) [high throughput direct assay: PMID 11914276]
- VPS4 (located in endosome) [direct assay: PMID 9606181]
- VPS4 (located in membrane) [direct assay: PMID 16601096]